# selenocysteine biosynthesis I (bacteria) (PWY0-901)

Organism: Pseudomonas aeruginosa PAO1
Source: PAMDB

## Proteins
Selenide, water dikinase (selD, PA1642); L-seryl-tRNA(Sec) selenium transferase (selA, PA4808); Seryl-tRNA synthetase (serS, PA2612)

## Metabolites
L-serine; diphosphate; H+; ATP; selenide; H2O; selenophosphate; phosphate; AMP